MNXR206947: reaction in the MetaNetX namespace

Reaction: S-6-Hydroxywarfarin [side 1] = S-6-Hydroxywarfarin [side 2]
Mass and charge balanced. Transport between compartments.

The same reaction in each source database:
- VMH S_6OH_WARFte: S-6-Hydroxywarfarin [cytosol] => S-6-Hydroxywarfarin [extracellular]
- VMH S_6OH_WARFtepp: S-6-Hydroxywarfarin [cytosol] => S-6-Hydroxywarfarin [periplasm]
- VMH S_6OH_WARFtex: S-6-Hydroxywarfarin [extracellular] => S-6-Hydroxywarfarin [periplasm]
